# Wnt6
Organism: Drosophila melanogaster

Receptors in cell-cell communication lists:
- arr: listed by FlyPhoneDB, FlyPhoneDB2; WNT signaling pathway; high rank; annotation
- fz (Frizzled): listed by FlyPhoneDB, FlyPhoneDB2; WNT signaling pathway; high rank; annotation
- fz2 (Frizzled-2): listed by FlyPhoneDB, FlyPhoneDB2; WNT signaling pathway; high rank; annotation
- fz3 (Frizzled-3): listed by FlyPhoneDB, FlyPhoneDB2; WNT signaling pathway; high rank; annotation
- fz4 (Frizzled-4): listed by FlyPhoneDB, FlyPhoneDB2; WNT signaling pathway; high rank; annotation